Relations of Homo sapiens RBM44 in Comparative Toxicogenomics Database, through Pathway Commons

RBM44 is affected by 4,4'-sulfonyldiphenol [PMID 30616060]; Arsenic [PMID 25304211]; benzo[a]pyrene [PMID 27901495]; tris(2-butoxyethyl) phosphate [PMID 29024780]; valproic acid [PMID 29154799].